NO regulatory pathway in response to salt stress in H
Nitric oxide modulating ion balance in Hylotelephium erythrostictum roots subjected to NaCl stress based on the analysis of transcriptome, fluorescence, and ion fluxes. Zhixin Chen, et al. Sci Rep. 2019;9:18317. PMC6892800, F10

NO regulatory pathway in response to salt stress in H. erythrostictum roots.
